Pathway figure: Control of the Hedgehog pathway by compartmentalized PKA in the primary cilium
Paper: Control of the Hedgehog pathway by compartmentalized PKA in the primary cilium. Eva Cai, et al. Sci China Life Sci. ;65(3):500-514. PMC9132726, F3
Automatic matches of the figure's words to Homo sapiens gene names (unchecked): FAS, SMO, ANKMY2, GPR161, ARHGAP36, PDE4D

Caption: Current understanding of how PKA activity is regulated in the vicinity of the cilium. Each pathway is colored coded. Green path: Smo may activate Gαi via hitherto unknown mechanisms, which inhibits adenylyl (AC) and reduces cAMP levels to inhibit PKA activity. Red path: GPR161 is present at the cilium before Hh activation, where it activates Gαs to increase PKA activity. Blue path: High Ca2+ levels in the cilium inhibits PIP3-mediated AC activation, and contributes to the reduction of cAMP/PKA activity. This path is observed only after prolonged (>24 h) Hh agonist stimulation. Yellow path: Neuropilin recruits PDE4D to the cytoplasmic membrane to effectively degrade cAMP, and subsequently reduces PKA activity at the centrosome. Pink path: Ankmy2 is responsible for the maturation and trafficking of multiple ACs to the primary cilium; loss of Ankmy2 leads to marked elevation of Hh signaling in vitro and in vivo. Purple path: The Rho GTPase-activating protein ArhGAP36 blocks PKA activity by acting as a PKA pseudo-substrate or inducing PKA degradation. Dashed lines indicate that activation of this pathway will suppress cAMP production and PKA activity.
